Reaction: diphosphate + Digeranylgeranylglyceryl phosphate = (2E,6E,10E)-geranylgeranyl diphosphate + (S)-3-O-geranylgeranylglyceryl phosphate
Not balanced or not checked.
Compounds:
- diphosphate (MNXM11; chebi:33019), HO7P2, charge -3, SMILES [H]OP(=O)([O-])OP(=O)([O-])[O-]
- Digeranylgeranylglyceryl phosphate (MNXM91176; biggM:dgggp)
- (2E,6E,10E)-geranylgeranyl diphosphate (MNXM728266; chebi:58756), C20H33O7P2, charge -3, SMILES CC(C)=CCC/C(C)=C/CC/C(C)=C/CC/C(C)=C/COP(=O)([O-])OP(=O)([O-])[O-]
- (S)-3-O-geranylgeranylglyceryl phosphate (MNXM731430; seedM:cpd15881)

The same reaction in each source database:
- ModelSEED: Geranylgeranyl diphosphate + (S)-3-O-geranylgeranylglyceryl phosphate = PPi + H+ + digeranylgeranylglyceryl phosphate

Names: digeranylgeranylglyceryl phosphate synthase; DGGGPS

Source identifiers: ModelSEED rxn10485
MetaNetX MNXR153323
